ModelSEED biochemistry: compounds

Adenosine 5'-(gamma-thio)triphosphate (cpd02682): formula C10H12N5O12P3S, charge -4, mass 520.0; SMILES Nc1ncnc2c1ncn2[C@@H]1O[C@H](COP(=O)([O-])OP(=O)([O-])OP([O-])([O-])=S)[C@@H](O)[C@H]1O; InChIKey NLTUCYMLOPLUHL-KQYNXXCUSA-J; synonyms ATP-gamma-S; ATPgammaS; Adenosine 5-O-(3-thiotriphophate); Adenosine- 5'- O- (3- thiotriphosphate); KEGG C13742; MetaCyc ATPGAMMAS
Dihydrostreptomycin 3'alpha-phosphate (cpd02683): formula C21H43N7O15P, charge 1, mass 665.0; SMILES C[NH2+][C@@H]1[C@H](O[C@H]2[C@H](O[C@H]3[C@H](O)[C@@H](O)[C@H]([NH+]=C(N)N)[C@@H](O)[C@@H]3[NH+]=C(N)N)O[C@@H](C)[C@]2(O)COP(=O)([O-])[O-])O[C@@H](CO)[C@H](O)[C@H]1O; InChIKey SEGYNYCECWFUID-HZYVHMACSA-O; KEGG C04382
Flavonol 3-O-(6-O-malonyl-beta-D-glucoside) (cpd02684): formula C24H21O11, charge -1, mass 485.0; SMILES O=C([O-])CC(=O)OC[C@H]1O[C@@H](Oc2c(-c3ccccc3)oc3ccccc3c2=O)[C@H](O)[C@@H](O)[C@@H]1O; InChIKey OHNRTHKUHQUYJX-XWXRQGFWSA-M; synonyms 3-hydroxyflavone-3-O-(6'-O-malonyl)glucoside; 3-hydroxyflavone-3-malonylglucoside; KEGG C04385; MetaCyc CPD-21604; reaction: Malonyl-CoA + Flavonol 3-O-D-glucoside <=> CoA + Flavonol 3-O-(6-O-malonyl-beta-D-glucoside) (rxn03027)
XppppX (cpd02686): formula C20H22N8O23P4, charge -4, mass 866.0; SMILES O=c1[nH]c(=O)c2ncn([C@@H]3O[C@H](COP(=O)([O-])OP(=O)([O-])OP(=O)([O-])OP(=O)([O-])OC[C@H]4O[C@@H](n5cnc6c(=O)[nH]c(=O)[nH]c65)[C@H](O)[C@@H]4O)[C@@H](O)[C@H]3O)c2[nH]1; InChIKey PNTZPNDMKHCLNV-MHARETSRSA-J; synonyms P1,P4-Bis(5'-xanthosyl) tetraphosphate; KEGG C04392; reaction: H2O + XppppX => 2 H+ + XMP + XTP (rxn02020)
Peptideglycan(N-acetyl-D-glucosamine) (cpd02687): formula C19H30N3O11R3, charge 0, mass 868.0; synonyms Peptidoglycan(N-acetyl-D-glucosamine); KEGG C04394; reaction: H2O + Peptideglycan(N-acetyl-D-glucosamine) <=> Acetate + Peptidoglycan-D-glucosamine (rxn16567)
S-Methyl-3-phospho-1-thio-D-glycerate (cpd02688): formula C4H7O6PS, charge -2, mass 215.0; SMILES CSC(=O)[C@H](O)COP(=O)([O-])[O-]; InChIKey VSSDMJHMYISZJU-GSVOUGTGSA-L; synonyms (2-hydroxy-2-methylsulfanylcarbonyl-ethoxy)phosphonic acid; (2R)-2-hydroxy-1-(methylsulfanyl)-3-(phosphonatooxy)propan-1-one; (2R)-2-hydroxy-3-(methylsulfanyl)-3-oxopropyl phosphate; (2R)-S-methyl-3-phospho-1-thioglycerate; (2R)-(2-hydroxy-2-methylsulfanylcarbonyl-ethoxy)phosphonic acid; KEGG C04399; MetaCyc S-METHYL-3-PHOSPHO-1-THIO-D-GLYCERATE; ChEBI 57551; reaction: H2O + S-Methyl-3-phospho-1-thio-D-glycerate => Phosphate + S-Methyl-1-thio-D-glycerate (rxn03002)
beta-D-Glucosyl-1-phosphoundecaprenol (cpd02689): formula C61H100O9P, charge -1, mass 1007.0; SMILES CC(C)=CCC/C(C)=C/CC/C(C)=C/CC/C(C)=C/CC/C(C)=C/CC/C(C)=C/CC/C(C)=C/CC/C(C)=C/CC/C(C)=C/CC/C(C)=C/CC/C(C)=C/COP(=O)([O-])O[C@@H]1O[C@H](CO)[C@@H](O)[C@H](O)[C@H]1O; InChIKey IGWCSVFNNDSUBK-AHBBERBXSA-M; KEGG C04403
trans-4-Hydroxycyclohexanecarboxylate (cpd02690): formula C7H11O3, charge -1, mass 143.0; SMILES O=C([O-])[C@H]1CC[C@H](O)CC1; InChIKey HCFRWBBJISAZNK-IZLXSQMJSA-M; synonyms 4-hydroxycyclohexane-1-carboxylic acid; 4-hydroxycyclohexanecarboxylate; trans-4-hydroxycyclohexanecarboxylate anion; KEGG C04404; MetaCyc 4-HYDROXYCYCLOHEXANECARBOXYLATE; ChEBI 57906; reaction: NAD + trans-4-Hydroxycyclohexanecarboxylate <=> NADH + H+ + 4-Oxocyclohexanecarboxylate (rxn02999)
5alpha-Ergosta-7,22-diene-3beta,5-diol (cpd02695): formula C28H46O2, charge 0, mass 414.0; SMILES CC(C)[C@@H](C)/C=C/[C@@H](C)[C@H]1CC[C@H]2C3=CC[C@@]4(O)C[C@@H](O)CC[C@]4(C)[C@H]3CC[C@]12C; InChIKey KKCUYJKFHVZXJO-AWKCEKCTSA-N; synonyms 5-alpha-ergosta-7, 22-diene-3-beta,5-diol; KEGG C04416; MetaCyc ERGOSTA-ETCETERA-BETA-DIOL; ChEBI 17938; reaction: 5alpha-Ergosta-7,22-diene-3beta,5-diol => H2O + Ergosterol (rxn02612)
N-Acetyl-L-phenylalanyl-L-diiodotyrosine (cpd02696): formula C20H19I2N2O5, charge -1, mass 621.0; SMILES CC(=O)N[C@@H](Cc1ccccc1)C(=O)N[C@@H](Cc1cc(I)c(O)c(I)c1)C(=O)[O-]; InChIKey DWIHCEZUWCRUES-IRXDYDNUSA-M; synonyms N-Acetylphenylalanyl-3,5-diiodotyrosine; KEGG C04418
D-Fructofuranose 1,2':2,3'-dianhydride (cpd02697): formula C12H20O10, charge 0, mass 324.0; SMILES OC[C@H]1O[C@]2(CO[C@]3(CO)O[C@H](CO)[C@@H](O)[C@@H]3O2)[C@@H](O)[C@@H]1O; InChIKey KSRQDWNGXKYIDO-IYDDCBTQSA-N; KEGG C04420
Nicotinamide hypoxanthine dinucleotide (cpd02699): formula C21H25N6O15P2, charge -1, mass 663.0; SMILES NC(=O)c1ccc[n+]([C@@H]2O[C@H](COP(=O)([O-])OP(=O)([O-])OC[C@H]3O[C@@H](n4cnc5c(=O)[nH]cnc54)[C@H](O)[C@@H]3O)[C@@H](O)[C@H]2O)c1; InChIKey DGVSIBCCYUVRNA-NNYOXOHSSA-M; KEGG C04423
UDP-N-acetyl-D-galactosamine 4-sulfate (cpd02702): formula C17H24N3O20P2S, charge -3, mass 684.0; SMILES CC(=O)N[C@H]1[C@@H](OP(=O)([O-])OP(=O)([O-])OC[C@H]2O[C@@H](n3ccc(=O)[nH]c3=O)[C@H](O)[C@@H]2O)O[C@H](CO)[C@H](OS(=O)(=O)[O-])[C@@H]1O; InChIKey ITVFJXYJMFKBES-ACMLXWNCSA-K; synonyms UDP-N-acetyl-alpha-D-galactosamine 4-sulfate; KEGG C04426; MetaCyc UDP-N-ACETYL-D-GALACTOSAMINE-4-SULFATE; ChEBI 132114; reaction: Adenosine 3-5-bisphosphate + H+ + UDP-N-acetyl-D-galactosamine 4,6-bissulfate => 3-phosphoadenylylsulfate + UDP-N-acetyl-D-galactosamine 4-sulfate (rxn03088)
alpha-D-Galactosyl-N-acetyllactosamine (cpd02704): formula C20H35NO16, charge 0, mass 545.0; SMILES CC(=O)N[C@@H]1[C@@H](O)[C@H](O)[C@@H](CO[C@@H]2O[C@H](CO[C@H]3O[C@H](CO)[C@H](O)[C@H](O)[C@H]3O)[C@H](O)[C@H](O)[C@H]2O)O[C@H]1O; InChIKey DOTQRWNRHKNWIL-MOBJFDSMSA-N; KEGG C04428
3-Carboxy-4-methoxy-N-methyl-2-pyridone (cpd02716): formula C8H8NO4, charge -1, mass 182.0; SMILES COc1ccn(C)c(=O)c1C(=O)[O-]; InChIKey RYHGOZKWYMCMKG-UHFFFAOYSA-M; synonyms 4-methoxy-1-methyl-2-oxo-1,2-dihydropyridine-3-carboxylate; 4-methoxy-1-methyl-2-oxo-1,2-dihydropyridine-3-carboxylate anion; 4-methoxy-1-methyl-2-oxo-1,2-dihydropyridine-3-carboxylate(1-); KEGG C04447; MetaCyc 3-CARBOXY-4-METHOXY-N-METHYL-2-PYRIDONE; ChEBI 58238; reaction: 2 H2O + Ricinine => NH3 + 3-Carboxy-4-methoxy-N-methyl-2-pyridone (rxn02567)
4-Nitrophenol-alpha-D-galactopyranoside (cpd02718): formula C12H15NO8, charge 0, mass 301.0; SMILES O=[N+]([O-])c1ccc(O[C@@H]2O[C@H](CO)[C@H](O)[C@H](O)[C@H]2O)cc1; InChIKey IFBHRQDFSNCLOZ-YBXAARCKSA-N; synonyms 4-nitrophenyl-beta-D-galactoside; p-nitrophenyl-beta-D-galactoside; pNPbetaGal; KEGG C04452; MetaCyc CPD-9116; reaction: H2O + 4-Nitrophenol-alpha-D-galactopyranoside <=> Galactose + PNP (rxn44483)
Dihydrostreptomycin 6,3''-bis-phosphate (cpd02722): formula C21H42N7O18P2, charge -1, mass 744.0; SMILES C[NH2+][C@@H]1[C@H](O[C@H]2[C@H](O[C@H]3[C@H](O)[C@@H](OP(=O)([O-])[O-])[C@H]([NH+]=C(N)N)[C@@H](O)[C@@H]3[NH+]=C(N)N)O[C@@H](C)[C@]2(O)CO)O[C@@H](CO)[C@H](O)[C@H]1OP(=O)([O-])[O-]; InChIKey CWOLTUKRSULKST-PNUZMXECSA-M; KEGG C04458
N-Acetyl-D-glucosamine 1,6-bisphosphate (cpd02723): formula C8H13NO12P2, charge -4, mass 379.0; SMILES CC(=O)N[C@H]1[C@@H](OP(=O)([O-])[O-])O[C@H](COP(=O)([O-])[O-])[C@@H](O)[C@@H]1O; InChIKey WBYIPZVSBSKNQR-FMDGEEDCSA-J; synonyms N-Acetyl-alpha-D-glucosamine 1,6-bisphosphate; N-acetyl-D-glucosamine-1,6-P2; N-acetyl-D-glucosamine-1,6-diphosphate; KEGG C04461; MetaCyc N-ACETYL-D-GLUCOSAMINE-1-6-P
(+/-)-2-(4'-Isobutylphenyl)propionitrile (cpd02727): formula C13H17N, charge 0, mass 187.0; SMILES CC(C)Cc1ccc(C(C)C#N)cc1; InChIKey PKQKHWNHCKNYSW-UHFFFAOYSA-N; KEGG C04469
5-(4-Acetoxybut-1-ynyl)-2,2'-bithiophene (cpd02735): formula C14H12O2S2, charge 0, mass 276.0; SMILES CC(=O)OCCC#Cc1ccc(-c2cccs2)s1; InChIKey KHPAKGUGOFYJNA-UHFFFAOYSA-N; synonyms 4-(2,2'-bithien-5-yl)but-3-yn-1-yl acetate; 4-(5-(2-thienyl)-2-thienyl)-3-butyn-1-ol acetate; 5-(4-acetoxybut-1-ynyl)-2-2'-bithiophene; KEGG C04485; MetaCyc 5-4-ACETOXYBUT-1-YNYL-2-2-BITHIOPHENE; ChEBI 17181; reaction: H2O + 5-(4-Acetoxybut-1-ynyl)-2,2'-bithiophene => Acetate + H+ + 5-(4-Hydroxybut-1-ynyl)-2,2'-bithiophene (rxn03098)
5-(4-Hydroxybut-1-ynyl)-2,2'-bithiophene (cpd02736): formula C12H10OS2, charge 0, mass 234.0; SMILES OCCC#Cc1ccc(-c2cccs2)s1; InChIKey ASKPCVROMAYWEF-UHFFFAOYSA-N; synonyms 3-Butyn-1-ol, 4-(5-(2-thienyl)-2-thienyl)-; 4-(2,2'-bithien-5-yl)but-3-yn-1-ol; 4-(5-(2-Thienyl)-2-thienyl)-3-butyn-1-ol; 5-(4-Hydroxy-but-1-ynyl)-2,2'-bithiophene; 5-(4-hydroxy-but-1-ynyl)-2,2'-bithiophene; KEGG C04486; MetaCyc 5-4-HYDROXYBUT-1-YNYL-22-BITHIOPHENE; ChEBI 16887; reaction: H2O + 5-(4-Acetoxybut-1-ynyl)-2,2'-bithiophene => Acetate + H+ + 5-(4-Hydroxybut-1-ynyl)-2,2'-bithiophene (rxn03098)
Keracyanin (cpd02739): formula C27H30ClO15, charge -1, mass 35.0; SMILES C[C@@H]1O[C@@H](OC[C@H]2O[C@@H](Oc3cc4c([O-])cc(O)cc4[o+]c3-c3ccc(O)c(O)c3)[C@H](O)[C@@H](O)[C@@H]2O)[C@H](O)[C@H](O)[C@H]1O.[Cl-]; InChIKey ADZHXBNWNZIHIX-XYGAWYNKSA-M; synonyms Cyanidin 3-rutinoside chloride; Cyanidin-3-rhamnoglucoside chloride; Keracyanin chloride; KEGG C04491
N'-Phosphoguanidinoethyl methyl phosphate (cpd02744): formula C4H11N3O7P2, charge -2, mass 275.0; SMILES COP(=O)([O-])OCC[NH+]=C(N)NP(=O)([O-])[O-]; InChIKey SKVVAASQKFJYKN-UHFFFAOYSA-L; synonyms 2-{[iminio(phosphonatoamino)methyl]amino}ethyl methyl phosphate; N'-phosphoguanidinoethyl methylphosphate; [N-[2-(hydroxy-methoxy-phosphinoyl)oxyethyl]carbamimidoyl] aminophosphonic acid; KEGG C04503; MetaCyc N-PHOSPHOGUANIDINOETHYL-METHYL-PHOSPHAT; ChEBI 58599; reaction: ATP + Guanidinoethyl methyl phosphate <=> ADP + H+ + N'-Phosphoguanidinoethyl methyl phosphate (rxn03046)
3'-Deoxydihydrostreptomycin 3''-phosphate (cpd02756): formula C21H43N7O14P, charge 1, mass 649.0; SMILES C[NH2+][C@@H]1[C@H](O[C@H]2[C@H](O[C@H]3[C@H](O)[C@@H](O)[C@H]([NH+]=C(N)N)[C@@H](O)[C@@H]3[NH+]=C(N)N)O[C@@H](C)[C@@H]2CO)O[C@@H](CO)[C@H](O)[C@H]1OP(=O)([O-])[O-]; InChIKey IVYIIYNMXYWZJH-SPEROGKNSA-O; KEGG C04526
(3S,4S)-3-Hydroxytetradecane-1,3,4-tricarboxylate (cpd02758): formula C17H27O7, charge -3, mass 343.0; SMILES CCCCCCCCCC[C@H](C(=O)[O-])C(O)(CCC(=O)[O-])C(=O)[O-]; InChIKey QFOFNCNFUGQWTO-DYVFJYSZSA-K; synonyms (1S,2S)-1-decyl-2-hydroxybutane-1,2,4-tricarboxylate; 3-hydroxytetradecane-1,3,4-tricarboxylate; KEGG C04529; MetaCyc CPD-53; ChEBI 57435; reaction: CoA + H+ + (3S,4S)-3-Hydroxytetradecane-1,3,4-tricarboxylate <=> H2O + 2-Oxoglutarate + Lauroyl-CoA (rxn02721)
N5-Dinitrophenyl-L-ornithine methyl ester (cpd02764): formula C18H21N4O6, charge 1, mass 389.0; SMILES COC(=O)[C@@H]([NH3+])CCCN(c1ccc([N+](=O)[O-])cc1)c1ccc([N+](=O)[O-])cc1; InChIKey KFMQXGKSRXQOOG-KRWDZBQOSA-O; KEGG C04541
Buthionine sulfoximine (cpd02765): formula C8H18N2O3S, charge 0, mass 222.0; SMILES CCCCS(=N)(=O)CC[C@H]([NH3+])C(=O)[O-]; InChIKey KJQFBVYMGADDTQ-CVSPRKDYSA-N; synonyms 2-amino-4-(S-butylsulfonimidoyl)butanoate; S-butyl-DL-homocysteine (S,R)-sulfoximine; S-Butyl-DL-homocysteine-[S,R]-sulfoximine; KEGG C04543; MetaCyc BUTHIONINE-SULFOXIMINE
1,2-Bis(4-hydroxy-3-methoxyphenyl)ethylene (cpd02768): formula C16H16O4, charge 0, mass 272.0; SMILES COc1cc(/C=C/c2ccc(O)c(OC)c2)ccc1O; InChIKey KQPXJFAYGYIGRU-ONEGZZNKSA-N; synonyms 3,3'-dimethoxystilbene-4,4'-diol; 4,4'-dihydroxy-3,3'-dimethoxystilbene; KEGG C04547; MetaCyc 12-BIS4-HYDROXY-3-METHOXYPHENYLETHYLE; reaction: O2 + 1,2-Bis(4-hydroxy-3-methoxyphenyl)ethylene => 2 Vanillin (rxn00034)
1-(4-Hydroxyphenyl)-2-(methylamino)ethanol (cpd02769): formula C9H14NO2, charge 1, mass 168.0; SMILES C[NH2+]CC(O)c1ccc(O)cc1; InChIKey YRCWQPVGYLYSOX-UHFFFAOYSA-O; synonyms (+/-)-Synephrine; Synephrine; KEGG C04548; reaction: 1-(4-Hydroxyphenyl)-2-(methylamino)ethanol => Methanamine + 4-Hydroxyphenylacetaldehyde (rxn02412)
4-Carboxy-2,5-dihydro-2-oxofuran-5-acetate (cpd02772): formula C7H4O6, charge -2, mass 184.0; SMILES O=C([O-])CC1OC(=O)C=C1C(=O)[O-]; InChIKey QPUXSMUBBURPLF-UHFFFAOYSA-L; synonyms 2-(carboxylatomethyl)-5-oxo-2,5-dihydrofuran-2-ide-3-carboxylate; 2-(carboxylatomethyl)-5-oxo-2,5-dihydrofuran-2-ide-3-carboxylate trianion; 2-(carboxylatomethyl)-5-oxo-2,5-dihydrofuran-2-ide-3-carboxylate(3-); 3-Carboxy-2,5-dihydro-5-oxofuran-2-acetate; 3-carboxy-2,5-dihydro-5-oxofuran-2-acetate; 3-carboxy-5-oxo-2,5-dihydrofuran-2-acetate; gamma-carboxymuconolactone; KEGG C04553; MetaCyc CPD-761; ChEBI 57976; reaction: H+ + 3-Carboxy-cis,cis-muconate => 4-Carboxy-2,5-dihydro-2-oxofuran-5-acetate (rxn02370)